SBML model, repository matthiaskoenig/sbmlutils: IK_Prop.ode

XPP model
This model was converted from XPP ode format to SBML using sbmlutils-0.1.5a6.
# Markovian model for IK(ur) (Kv2.1) in heart-derived H9c2 cells # Liu et al., The mechanisms of propofol-induced block on ion currents in differentiated H9c2 # cardiac cells. Eur J Pharmacol 2008;590:93-98.
# Initial values init c0=1, c1=0, c2=0, c3=0 init ci0=0, ci1=0, ci2=0, ci3=0 init o=0, oi=0
# Voltage clamp protocols par vhold=-50, vtest_1=50, vtest_2=-50 par ton=30, toff=330, toff_r=430 par prop=0.0, propa=2.141e-5, propb=0.00132 v = vhold+heav(t-ton)*heav(toff-t)*(vtest_1-vhold)+heav(t-toff)*heav(toff_r-t)*(vtest_2-vhold)
# Values of the model parameters par aa0=0.06212, aa=0.00912, ba0=0.1243, ba=0.0323, ai0=50.512, ai=4.944e-6, bi0=2.825e-6, bi=4.096e-8 par f1=2.303, f2=16.4, f3=265.833, f4=259.12, b1=1.1653, b2=1.5137, b3=13.072, b4=529.125 par scale=1
# Expressions Ek=-80.1 par gkbar=25 aaa=aa0*exp(aa*v) baa=ba0*exp(-ba*v) aia=ai0*exp(-ai*v) bia=bi0*exp(bi*v)
# Gating functions c0' = c1*baa + ci0*aia -c0*(4*aaa + bia) c1' = c0*4*aaa + c2*2*baa + ci1*aia/b1 - c1*(baa + 3*aaa + f1*bia) c2' = c1*3*aaa +c3*3*baa + ci2*aia/b2 - c2*(2*baa +2*aaa + f2*bia) c3' = c2*2*aaa + o*4*baa + ci3*aia/b3 - c3*(3*baa + aaa + f3*bia) o' = c3*aaa + oi*aia/b4 - o*(4*baa + f4*bia) + poi*propb - o*prop*propa ci0' = c0*bia + ci1*baa/f1 - ci0*(aia + b1*4*aaa) ci1' = c1*f1*bia + ci0* b1*4*aaa +ci2*f1*2*baa/f2 - ci1*(baa/f1 + aia/b1 + b2*3*aaa/b1) ci2' = c2*f2*bia + ci1*b2*3*aaa/b1 + ci3*f2*3*baa/f3 - ci2*(f1*2**baa/f2 + aia/b2 +b3*2*aaa/b2) ci3' = c3*f3*bia + ci2*b3*2*aaa/b2 + oi*f3*4*baa/f4 -ci3*(f2*3*baa/f3 + aia/b3 +b4*aaa/b3) oi' = o*f4*bia - oi*f3*4*baa/f4 + poi*propb - oi*prop*propa poi' = oi*prop*propa + o*prop*propa - poi*propb - poi*propb
aux ik = Gkbar*(o+oi)*(v-Ek)/scale aux Pro = o+oi
@ meth=Euler, dt=0.03, total=500 @ yp=ik, yhi=1500, ylo=-100, xlo=0, xhi=500, bound=10000, maxstor=100000
done
This file has been produced by sbmlutils.
Copyright © 2017 Matthias Koenig
Redistribution and use of any part of this model, with or without modification, are permitted provided that the following conditions are met:
Redistributions of this SBML file must retain the above copyright notice, this list of conditions and the following disclaimer.
Redistributions in a different form must reproduce the above copyright notice, this list of conditions and the following disclaimer in the documentation and/or other materials provided with the distribution.


Rules and equations
- d(c0)/dt = c1 * baa + ci0 * aia - c0 * (4 * aaa + bia)
- d(c1)/dt = c0 * 4 * aaa + c2 * 2 * baa + ci1 * aia / b1 - c1 * (baa + 3 * aaa + f1 * bia)
- d(c2)/dt = c1 * 3 * aaa + c3 * 3 * baa + ci2 * aia / b2 - c2 * (2 * baa + 2 * aaa + f2 * bia)
- d(c3)/dt = c2 * 2 * aaa + o * 4 * baa + ci3 * aia / b3 - c3 * (3 * baa + aaa + f3 * bia)
- d(o)/dt = c3 * aaa + oi * aia / b4 - o * (4 * baa + f4 * bia) + poi * propb - o * prop * propa
- d(ci0)/dt = c0 * bia + ci1 * baa / f1 - ci0 * (aia + b1 * 4 * aaa)
- d(ci1)/dt = c1 * f1 * bia + ci0 * b1 * 4 * aaa + ci2 * f1 * 2 * baa / f2 - ci1 * (baa / f1 + aia / b1 + b2 * 3 * aaa / b1)
- d(ci2)/dt = c2 * f2 * bia + ci1 * b2 * 3 * aaa / b1 + ci3 * f2 * 3 * baa / f3 - ci2 * (f1 * 2^baa / f2 + aia / b2 + b3 * 2 * aaa / b2)
- d(ci3)/dt = c3 * f3 * bia + ci2 * b3 * 2 * aaa / b2 + oi * f3 * 4 * baa / f4 - ci3 * (f2 * 3 * baa / f3 + aia / b3 + b4 * aaa / b3)
- d(oi)/dt = o * f4 * bia - oi * f3 * 4 * baa / f4 + poi * propb - oi * prop * propa
- d(poi)/dt = oi * prop * propa + o * prop * propa - poi * propb - poi * propb
- v = vhold + heav(t - ton) * heav(toff - t) * (vtest_1 - vhold) + heav(t - toff) * heav(toff_r - t) * (vtest_2 - vhold)
- ek = -80.1
- aaa = aa0 * exp(aa * v)
- baa = ba0 * exp((-ba) * v)
- aia = ai0 * exp((-ai) * v)
- bia = bi0 * exp(bi * v)
- ik = gkbar * (o + oi) * (v - ek) / scale
- pro = o + oi
- t = time

Functions
- max(x, y) = {x if x > y; otherwise y}
- min(x, y) = {x if x < y; otherwise y}
- heav(x) = {0 if x < 0; 0.5 if x = 0; 1 if x > 0; otherwise 0}
- mod(x, y) = {x - y * ceiling(x / y) if x < 0 xor y < 0; otherwise x - y * floor(x / y)}

Parameters
c0 = 1; c1 = 0; c2 = 0; c3 = 0; ci0 = 0; ci1 = 0; ci2 = 0; ci3 = 0; o = 0; oi = 0; vhold = -50; vtest_1 = 50
vtest_2 = -50; ton = 30; toff = 330; toff_r = 430; prop = 0; propa = 2.141e-05; propb = 0.00132; aa0 = 0.06212; aa = 0.00912; ba0 = 0.1243; ba = 0.0323; ai0 = 50.512
ai = 4.944e-06; bi0 = 2.825e-06; bi = 4.096e-08; f1 = 2.303; f2 = 16.4; f3 = 265.833; f4 = 259.12; b1 = 1.1653; b2 = 1.5137; b3 = 13.072; b4 = 529.125; scale = 1
gkbar = 25; poi = 0